Type: protein
Organism: Homo sapiens

Targets:
- [this protein] is a component of Exocyst_EXOC6 variant (complex). PMID 26240175
- [this protein] is a component of Exocyst_EXOC6B variant (complex). PMID 26240175

Regulator: EXOC5
Identifier: O00471
Protein name: Exocyst complex component 5